# arsenate reductase (thioredoxin)
EC 1.20.4.4
Class: Oxidoreductases > Acting on phosphorus or arsenic in donors > With disulfide as acceptor
Systematic name: arsenate:thioredoxin oxidoreductase
Also called: ArsC (ambiguous)

Reaction
* arsenate + thioredoxin = arsenite + thioredoxin disulfide + H2O

Reactions in KEGG
* Arsenate ion + Thioredoxin <=> Arsenite + Thioredoxin disulfide + H2O (R10927)

Substrates
* arsenate; thioredoxin

Products
* arsenite; thioredoxin disulfide; H2O

Comment
* The enzyme, characterized in bacteria of the Firmicutes phylum, is specific for thioredoxin [1]. It has no activity with glutaredoxin [cf. EC 1.20.4.1, arsenate reductase (glutaredoxin)]. Although the arsenite formed is more toxic than arsenate, it can be extruded from some bacteria by EC 7.3.2.7, arsenite-transporting ATPase; in other organisms, arsenite can be methylated by EC 2.1.1.137, arsenite methyltransferase, in a pathway that produces non-toxic organoarsenical compounds. The enzyme also has the activity of EC 3.1.3.48, protein-tyrosine-phosphatase [3].

Orthologs
* arsenate reductase (thioredoxin) (arsC, K03741)
* ArsR family transcriptional regulator, arsenate/arsenite/antimonite-responsive transcriptional repressor / arsenate reductase (thioredoxin) (arsR-arsC, K23988)

History
* EC 1.20.4.4 created 2015, modified 2019

References
* Ji G et al. Arsenate reductase of Staphylococcus aureus plasmid pI258. Biochemistry 33:7294-9 (1994) PMID:8003493
* Messens J et al. The essential catalytic redox couple in arsenate reductase from Staphylococcus aureus. Biochemistry 38:16857-65 (1999) PMID:10606519
* Zegers I et al. Arsenate reductase from S. aureus plasmid pI258 is a phosphatase drafted for redox duty. Nat Struct Biol 8:843-7 (2001) PMID:11573087
* Messens J et al. All intermediates of the arsenate reductase mechanism, including an intramolecular dynamic disulfide cascade. Proc Natl Acad Sci U S A 99:8506-11 (2002) PMID:12072565
